# Glyceryl monostearate (JP19/NF)
KEGG drug D01947

Properties:
Formula: C21H42O4
Exact mass: 358.3083
Mol weight: 358.56

Efficacy:
Pharmaceutic aid (emulsifying)

Classification:
Drugs listed in the Japanese Pharmacopoeia > Chemicals

Cross-references:
CAS: 31566-31-1
PubChem: 7849009
ChEBI: 170064 75557
LigandBox: D01947
J-GLOBAL: J231.634J
